Pramel1 (MGI:MGI:1890541)
GO-CAM causal activity model. Organism: Mus musculus.

Annotated activities:
- Pramel1 has no recorded biological process [GO_REF:0000015]
Other statements:
- Pramel1 (located in acrosomal vesicle (part of sperm)) [PMID 23565261]
- Pramel1 (located in acrosomal vesicle (part of spermatid)) [PMID 23565261]
- Pramel1 (located in cytoplasm (part of spermatocyte)) [PMID 23565261]